Compound: Pilosine
KEGG compound C10610

Properties
* Formula: C16H18N2O3
* Exact mass: 286.1317
* Mol weight: 286.33

Classification
* Phytochemical compounds > Alkaloids > Alkaloids derived from histidine > Imidazole alkaloids

Cross-references
* CAS: 13640-28-3
* PubChem: 12793
* KNApSAcK: C00002356
* NIKKAJI: J9.570B
